Relations of Homo sapiens (6S)-5,6,7,8-tetrahydrofolate(2-) in Recon X, through Pathway Commons
Pathway Commons derived these pairs by rule from the database's reactions. Any PMIDs belong to those reactions, and may not test the pair.

(6S)-5,6,7,8-tetrahydrofolate(2-) is produced from (6R)-5,10-methylenetetrahydrofolate(2-) [PMID 7916605, 8505317, 8611185, 9038835]; 10-formyltetrahydrofolate(2-) [PMID 2147474, 2183217, 2733692, 8567683, 9328467, 9378707 and 8 more]; 5-amino-1-(5-phospho-D-ribosyl)imidazole-4-carboxamide(2-) [PMID 8567683, 9378707, 11096114, 11948179, 14966129, 18388293]; 5-methyltetrahydrofolic acid [PMID 8968736, 9013615]; L-homocysteine [PMID 8968736, 9013615]; N(1)-(5-phospho-D-ribosyl)glycinamide(1-) [PMID 2183217, 9328467, 9473452, 12450384]; Se-methylselenocysteine; ammonium [PMID 7916605]; carbon dioxide [PMID 7916605]; dihydrofolate(2-) [PMID 962851, 1631094, 2248959, 6323448, 6504041, 6882460 and 2 more]; glycine [PMID 8505317, 8611185, 9038835].
(6S)-5,6,7,8-tetrahydrofolate(2-) is used to produce (6R)-5,10-methylenetetrahydrofolate(2-) [PMID 8505317, 8611185, 9038835, 10444331, 15355973]; 10-formyltetrahydrofolate(2-) [PMID 2183217, 9328467, 9378707, 9473452, 11948179, 12450384 and 2 more]; 5-amino-1-(5-phospho-D-ribosyl)imidazole-4-carboxamide(2-) [PMID 9378707, 11948179, 14966129]; 5-formimidoyltetrahydrofolate(2-) [PMID 12815595]; L-glutamate(1-) [PMID 7901203, 10773664, 12815595]; N(1)-(5-phospho-D-ribosyl)glycinamide(1-) [PMID 2183217, 9328467, 9473452, 12450384]; ammonium [PMID 15355973]; dihydrofolate(2-) [PMID 2656695, 6504041, 11278511]; dihydrolipoamide [PMID 15355973]; dihydrolipoylprotein [PMID 15355973]; glycine [PMID 8505317, 8611185, 9038835, 10444331].
(6S)-5,6,7,8-tetrahydrofolate(2-) reacts with 5-formamido-1-(5-phospho-D-ribosyl)imidazole-4-carboxamide(2-) [PMID 9378707, 11948179, 14966129]; FAD [PMID 10444331]; L-glutamate(1-) [PMID 1409616, 2645826, 2695555, 7027025, 7142207, 8662720 and 2 more]; L-serine [PMID 8505317, 8611185, 9038835]; N(2)-formyl-N(1)-(5-phospho-D-ribosyl)glycinamide(2-) [PMID 2183217, 9328467, 9473452, 12450384]; N-formimidoyl-L-glutamate(2-) [PMID 7901203, 10773664, 12815595]; S(8)-aminomethyldihydrolipoylprotein [PMID 15355973]; formate [PMID 12937168]; sarcosine [PMID 10444331].